Kinetic measurements of one enzymatic reaction
Arabidopsis thaliana: With NAD(+) or NADP(+) as acceptor (EC 1.1.1), AKR4C9 (Q0PGJ6). Source: Characterization of two novel aldo-keto reductases from Arabidopsis: expression patterns, broad substrate specificity, and an open active-site structure suggest a role in toxicant metabolism following stress (PMID 19616008).
  forward direction

Reaction: H+ + NADPH + Decanal <-> NADP+ + 1-Decanol (SABIO-RK)